Organism: Homo sapiens

## Subunits
Ataxin-7 (ATXN7, UniProt O15265). Acts as component of the STAGA transcription coactivator-HAT complex. Mediates the interaction of STAGA complex with the CRX and is involved in CRX-dependent gene activation. Necessary for microtubule cytoskeleton stabilization.
Histone acetyltransferase KAT2A (KAT2A, UniProt Q92830), EC 2.3.1.48. Functions as a histone acetyltransferase (HAT) to promote transcriptional activation. Acetylation of histones gives a specific tag for epigenetic transcription activation. Has significant histone acetyltransferase activity with core histones, but not with nucleosome core particles. In case of HIV-1 infection, it is recruited by the viral protein Tat. Regulates Tat's transactivating activity and may help inducing chromatin remodeling of proviral genes. Component of the ATAC complex, a complex with histone acetyltransferase activity on histones H3 and H4.
Splicing factor 3B subunit 3 (SF3B3, UniProt Q15393). Subunit of the splicing factor SF3B required for 'A' complex assembly formed by the stable binding of U2 snRNP to the branchpoint sequence (BPS) in pre-mRNA. Sequence independent binding of SF3A/SF3B complex upstream of the branch site is essential, it may anchor U2 snRNP to the pre-mRNA. May also be involved in the assembly of the 'E' complex. Belongs also to the minor U12-dependent spliceosome, which is involved in the splicing of rare class of nuclear pre-mRNA intron.
Transcription initiation protein SPT3 homolog (SUPT3H, UniProt O75486). Probable transcriptional activator.
STAGA complex 65 subunit gamma (SUPT7L, UniProt O94864)
Transcriptional adapter 1 (TADA1, UniProt Q96BN2). Probably involved in transcriptional regulation.
Transcriptional adapter 3 (TADA3, UniProt O75528). Functions as a component of the PCAF complex. The PCAF complex is capable of efficiently acetylating histones in a nucleosomal context. The PCAF complex could be considered as the human version of the yeast SAGA complex. Also known as a coactivator for p53/TP53-dependent transcriptional activation. Component of the ATAC complex, a complex with histone acetyltransferase activity on histones H3 and H4.
Transcription initiation factor TFIID subunit 10 (TAF10, UniProt Q12962). TAFs are components of the transcription factor IID (TFIID) complex, PCAF histone acetylase complex and TBP-free TAFII complex (TFTC). TIIFD is a multimeric protein complex that plays a central role in mediating promoter responses to various activators and repressors.
Transcription initiation factor TFIID subunit 12 (TAF12, UniProt Q16514). TAFs are components of the transcription factor IID (TFIID) complex, PCAF histone acetylase complex and TBP-free TAFII complex (TFTC). TAFs components-TIIFD are essential for mediating regulation of RNA polymerase transcription.
TAF5-like RNA polymerase II p300/CBP-associated factor-associated factor 65 kDa subunit 5L (TAF5L, UniProt O75529). Functions as a component of the PCAF complex. The PCAF complex is capable of efficiently acetylating histones in a nucleosomal context. The PCAF complex could be considered as the human version of the yeast SAGA complex.
TAF6-like RNA polymerase II p300/CBP-associated factor-associated factor 65 kDa subunit 6L (TAF6L, UniProt Q9Y6J9). Functions as a component of the PCAF complex. The PCAF complex is capable of efficiently acetylating histones in a nucleosomal context. The PCAF complex could be considered as the human version of the yeast SAGA complex.
Transcription initiation factor TFIID subunit 9 (TAF9, UniProt Q16594). Essential for cell viability. TAF9 and TAF9B are involved in transcriptional activation as well as repression of distinct but overlapping sets of genes. May have a role in gene regulation associated with apoptosis. TAFs are components of the transcription factor IID (TFIID) complex, the TBP-free TAFII complex (TFTC), the PCAF histone acetylase complex and the STAGA transcription coactivator-HAT complex. TFIID or TFTC are essential for the regulation of RNA polymerase II-mediated transcription.
Transformation/transcription domain-associated protein (TRRAP, UniProt Q9Y4A5). Adapter protein, which is found in various multiprotein chromatin complexes with histone acetyltransferase activity (HAT), which gives a specific tag for epigenetic transcription activation. Component of the NuA4 histone acetyltransferase complex which is responsible for acetylation of nucleosomal histones H4 and H2A. Plays a central role in MYC transcription activation, and also participates in cell transformation by MYC. Required for p53/TP53-, E2F1- and E2F4-mediated transcription activation. Also involved in transcription activation mediated by the adenovirus E1A, a viral oncoprotein that deregulates transcription of key genes. Probably acts by linking transcription factors such as E1A, MYC or E2F1 to HAT complexes such as STAGA thereby allowing transcription activation. Probably not required in the steps following histone acetylation in processes of transcription activation. May be required for the mitotic checkpoint and normal cell cycle progression. Component of a SWR1-like complex that specifically mediates the removal of histone H2A.Z/H2AFZ from the nucleosome.

Enzyme or complex: STAGA complex (SPT3-TAF9-GCN5 acetyltransferase complex) 1